MELAS Syndrome
Organism: Homo sapiens
Source: DisGeNet, disease

Members (12):
IL1A, IL1B, MT-CO2, MT-CYB, MT-ND1, MT-ND4, MT-ND5, MT-ND6, PTGS1, PTGS2, SOD1, SOD2